Relations of Homo sapiens SLC7A10 in Comparative Toxicogenomics Database, through Pathway Commons
Pathway Commons computed the links between genes from records about chemicals. Many just mean that two genes share a chemical or a treatment in the cited papers.

SLC7A10 has its expression controlled by NOG [PMID 27188386].
SLC7A10 is affected by 5-aza-2'-deoxycytidine [PMID 23300844]; aflatoxin B1 [PMID 30157460]; aldehyde [PMID 25014914]; atrazine [PMID 22378314]; benzo[a]pyrene [PMID 27901495]; bis(2-ethylhexyl) phthalate [PMID 28412506, 31163220]; butanal [PMID 26079696]; cisplatin [PMID 23300844]; copper(II) sulfate [PMID 19549813]; dicrotophos [PMID 28302478]; dorsomorphin [PMID 27188386]; entinostat [PMID 26272509, 27188386]; panobinostat [PMID 26272509, 27188386]; pentanal [PMID 26079696]; propanal [PMID 26079696]; trichostatin A [PMID 24935251]; triclosan [PMID 30510588]; valproic acid [PMID 19101580, 23179753, 24383497, 25192806, 25979313, 26272509 and 3 more]; zidovudine [PMID 24292225].